Left side:
- an N-acyl-sphingoid base [N-acylsphingoid]: CHEBI:83273; formula C4H7NO3R2, charge 0; SMILES [1*][C@@H](O)[C@H](CO)NC([2*])=O
- a 1,2-diacyl-sn-glycero-3-phospho-(1D-myo-inositol) [1-phosphatidyl-1D-myo-inositol(1−)]: CHEBI:57880; formula C11H16O13PR2, charge -1; SMILES *C(=O)OC[C@H](COP(=O)([O-])O[C@@H]1[C@H](O)[C@H](O)[C@@H](O)[C@H](O)[C@H]1O)OC(*)=O
Right side:
- an inositol-1-phosphoceramide [inositol phosphoceramide(1−)]: CHEBI:64916; formula C10H17NO11PR2, charge -1; SMILES *C(=O)N[C@@H](COP(=O)([O-])O[C@@H]1[C@H](O)[C@H](O)[C@@H](O)[C@H](O)[C@H]1O)[C@@H](*)O
- a 1,2-diacyl-sn-glycerol [1,2-diacyl-sn-glycerol]: CHEBI:17815; formula C5H6O5R2, charge 0; SMILES [1*]C(=O)OC[C@H](CO)OC([2*])=O
Reaction SMILES (left to right): [1*][C@@H](O)[C@H](CO)NC([2*])=O.*C(=O)OC[C@H](COP(=O)([O-])O[C@@H]1[C@H](O)[C@H](O)[C@@H](O)[C@H](O)[C@H]1O)OC(*)=O>>*C(=O)N[C@@H](COP(=O)([O-])O[C@@H]1[C@H](O)[C@H](O)[C@@H](O)[C@H](O)[C@H]1O)[C@@H](*)O.[1*]C(=O)OC[C@H](CO)OC([2*])=O
Status: approved, chemically balanced.

Enzymes curated in Swiss-Prot (2 proteins, 2 organisms):
- Leishmania major: IPCS, Phosphatidylinositol:ceramide inositolphosphotransferase (E9AFX2; experimental; PMID:20457606)
- Trypanosoma cruzi (strain CL Brener): Tc00.1047053506885.124, Phosphatidylinositol:ceramide inositolphosphotransferase (Q4E4I4; experimental; PMID:20457606)

Literature: PMID:18699867, PMID:20457606, PMID:10606729, PMID:10888667

These participants make up RHEA:55588: an N-acyl-sphingoid base + a 1,2-diacyl-sn-glycero-3-phospho-(1D-myo-inositol) = an inositol-1-phosphoceramide + a 1,2-diacyl-sn-glycerol
General form of 1 reaction(s):
- a 1,2-diacyl-sn-glycero-3-phospho-(1D-myo-inositol) + an N-acylsphing-4-enine = an N-acylsphing-4-enine-(1D-myo-inositol) + a 1,2-diacyl-sn-glycerol (RHEA:73683)
